Ortholog: bifunctional aspartokinase / homoserine dehydrogenase 1
KEGG ortholog K12524
Symbol: thrA
EC: 2.7.2.4, 1.1.1.3

Reactions catalysed:
  ATP + L-Aspartate <=> ADP + 4-Phospho-L-aspartate (R00480)
  L-Homoserine + NAD+ <=> L-Aspartate 4-semialdehyde + NADH + H+ (R01773)
  L-Homoserine + NADP+ <=> L-Aspartate 4-semialdehyde + NADPH + H+ (R01775)

Pathways:
  Glycine, serine and threonine metabolism (map00260)
  Monobactam biosynthesis (map00261)
  Cysteine and methionine metabolism (map00270)
  Lysine biosynthesis (map00300)
  Metabolic pathways (map01100)
  Biosynthesis of secondary metabolites (map01110)
  Microbial metabolism in diverse environments (map01120)
  Biosynthesis of amino acids (map01230)

Modules:
  Lysine biosynthesis, succinyl-DAP pathway, aspartate => lysine (M00016)
  Methionine biosynthesis, aspartate => homoserine => methionine (M00017)
  Threonine biosynthesis, aspartate => homoserine => threonine (M00018)
  Lysine biosynthesis, DAP dehydrogenase pathway, aspartate => lysine (M00526)
  Lysine biosynthesis, DAP aminotransferase pathway, aspartate => lysine (M00527)

Functional classification:
  Enzymes > 1. Oxidoreductases > 1.1  Acting on the CH-OH group of donors > 1.1.1  With NAD+ or NADP+ as acceptor > 1.1.1.3  homoserine dehydrogenase
  Enzymes > 2. Transferases > 2.7  Transferring phosphorus-containing groups > 2.7.2  Phosphotransferases with a carboxy group as acceptor > 2.7.2.4  aspartate kinase

Genes in model organisms:
  Arabidopsis thaliana (thale cress): AK-HSDH_I, AK-HSDH_II
  Escherichia coli K-12 MG1655: thrA
  Oryza sativa japonica (Japanese rice): 4345328, 4346642

Cross-references:
  COG: COG0527 COG0460
  GO: 0004072 0004412

References:
  Curien G et al. Identification of six novel allosteric effectors of Arabidopsis thaliana aspartate kinase-homoserine dehydrogenase isoforms. Physiological context sets the specificity. J Biol Chem 280:41178-83 (2005) doi:10.1074/jbc.M509324200
